Equation: tRNA(Leu) + L-leucine + ATP = L-leucyl-tRNA(Leu) + AMP + diphosphate
Left side:
- tRNA(Leu): GENERIC:9613; reactive part AMP 3'-end residue (CHEBI:78442)
- L-leucine [L-leucine zwitterion]: CHEBI:57427; formula C6H13NO2, charge 0; SMILES CC(C)C[C@H]([NH3+])C(=O)[O-]
- ATP [ATP(4−)]: CHEBI:30616; formula C10H12N5O13P3, charge -4; SMILES Nc1ncnc2c1ncn2[C@@H]1O[C@H](COP(=O)([O-])OP(=O)([O-])OP(=O)([O-])[O-])[C@@H](O)[C@H]1O
Right side:
- L-leucyl-tRNA(Leu): GENERIC:9622; reactive part 3'-(L-leucyl)adenylyl group (CHEBI:78494)
- AMP [adenosine 5'-monophosphate(2−)]: CHEBI:456215; formula C10H12N5O7P, charge -2; SMILES Nc1ncnc2c1ncn2[C@@H]1O[C@H](COP(=O)([O-])[O-])[C@@H](O)[C@H]1O
- diphosphate [diphosphate(3−)]: CHEBI:33019; formula HO7P2, charge -3; SMILES O=P([O-])([O-])OP(=O)([O-])O
Reaction SMILES (left to right): *P(=O)([O-])OC[C@H]1O[C@@H](N2C=NC3=C(N)N=CN=C32)[C@H](O)[C@@H]1O.CC(C)C[C@H]([NH3+])C(=O)[O-].NC1=NC=NC2=C1N=CN2[C@@H]1O[C@H](COP(=O)([O-])OP(=O)([O-])OP(=O)([O-])[O-])[C@@H](O)[C@H]1O>>*P(=O)([O-])OC[C@H]1O[C@@H](N2C=NC3=C(N)N=CN=C32)[C@H](O)[C@@H]1OC(=O)[C@@H]([NH3+])CC(C)C.NC1=NC=NC2=C1N=CN2[C@@H]1O[C@H](COP(=O)([O-])[O-])[C@@H](O)[C@H]1O.O=P([O-])([O-])OP(=O)([O-])O
Status: approved, chemically balanced.

- Mesorhizobium japonicum (strain LMG 29417 / CECT 9101 / MAFF 303099) (Mesorhizobium loti (strain MAFF 303099)): leuS (Q98EU7; by sequence model)
- Metallosphaera sedula (strain ATCC 51363 / DSM 5348 / JCM 9185 / NBRC 15509 / TH2): leuS1 (A4YE96; by sequence model); leuS2 (A4YI28; by sequence model)
- Methanocaldococcus jannaschii (strain ATCC 43067 / DSM 2661 / JAL-1 / JCM 10045 / NBRC 100440) (Methanococcus jannaschii): leuS (Q58050; by sequence model)
- Methanococcoides burtonii (strain DSM 6242 / NBRC 107633 / OCM 468 / ACE-M): leuS (Q12WA2; by sequence model)
- Methanococcus aeolicus (strain ATCC BAA-1280 / DSM 17508 / OCM 812 / Nankai-3): leuS (A6UTK3; by sequence model)
- Methanococcus maripaludis (strain C5 / ATCC BAA-1333): leuS (A4FYA3; by sequence model)
- Methanococcus maripaludis (strain C7 / ATCC BAA-1331): leuS (A6VK04; by sequence model)
- Methanococcus maripaludis (strain DSM 14266 / JCM 13030 / NBRC 101832 / S2 / LL): leuS (Q6LZD2; by sequence model)
- Methanococcus vannielii (strain ATCC 35089 / DSM 1224 / JCM 13029 / OCM 148 / SB): leuS (A6USJ5; by sequence model)
- Methanopyrus kandleri (strain AV19 / DSM 6324 / JCM 9639 / NBRC 100938): leuS (Q8TVM4; by sequence model)
- Methanosarcina acetivorans (strain ATCC 35395 / DSM 2834 / JCM 12185 / C2A): leuS (Q8TQD3; by sequence model)
- Methanosarcina barkeri (strain Fusaro / DSM 804): leuS (Q46AW0; by sequence model)
- Methanosarcina mazei (strain ATCC BAA-159 / DSM 3647 / Goe1 / Go1 / JCM 11833 / OCM 88) (Methanosarcina frisia): leuS (Q8Q054; by sequence model)
- Methanothermobacter thermautotrophicus (strain ATCC 29096 / DSM 1053 / JCM 10044 / NBRC 100330 / Delta H) (Methanobacterium thermoautotrophicum): leuS (O27552; by sequence model)
- Methanothrix thermoacetophila (strain DSM 6194 / JCM 14653 / NBRC 101360 / PT) (Methanosaeta thermophila): leuS (A0B7B7; by sequence model)
- Methylibium petroleiphilum (strain ATCC BAA-1232 / LMG 22953 / PM1): leuS (A2SC91; by sequence model)
- Methylobacillus flagellatus (strain ATCC 51484 / DSM 6875 / VKM B-1610 / KT): leuS (Q1GZB5; by sequence model)
- Methylocella silvestris (strain DSM 15510 / CIP 108128 / LMG 27833 / NCIMB 13906 / BL2): leuS (B8EQP4; by sequence model)
- Methylococcus capsulatus (strain ATCC 33009 / NCIMB 11132 / Bath): leuS (Q608N7; by sequence model)
- Moorella thermoacetica (strain ATCC 39073 / JCM 9320): leuS (Q2RKZ1; by sequence model)
- Mus musculus (Mouse): Lars1 (Q8BMJ2; physiological direction left-to-right; by similarity); Lars2 (Q8VDC0)
- Mycobacterium avium (strain 104): leuS (A0Q8W7; by sequence model)
- Mycobacterium bovis (strain ATCC BAA-935 / AF2122/97): leuS (P67511; by sequence model)
- Mycobacterium bovis (strain BCG / Pasteur 1173P2): leuS (A1KEK9; by sequence model)
- Mycobacterium bovis (strain BCG / Tokyo 172 / ATCC 35737 / TMC 1019): leuS (C1AJ38; by sequence model)
- Mycobacterium leprae (strain Br4923): leuS (B8ZTR5; by sequence model)
- Mycobacterium leprae (strain TN): leuS (Q50192; by sequence model)
- Mycobacterium marinum (strain ATCC BAA-535 / M): leuS (B2HIA2; by sequence model)
- Mycobacterium sp. (strain JLS): leuS (A3Q8Q1; by sequence model)
- Mycobacterium sp. (strain KMS): leuS (A1UPA5; by sequence model)
- Mycobacterium sp. (strain MCS): leuS (Q1B0U5; by sequence model)
- Mycobacterium tuberculosis (strain ATCC 25177 / H37Ra): leuS (A5TYB2; by sequence model)
- Mycobacterium tuberculosis (strain ATCC 25618 / H37Rv): leuS (P9WFV1; by sequence model)
- Mycobacterium tuberculosis (strain CDC 1551 / Oshkosh): leuS (P9WFV0; by sequence model)
- Mycobacterium ulcerans (strain Agy99): leuS (A0PKG2; by sequence model)
- Mycolicibacterium gilvum (strain PYR-GCK) (Mycobacterium gilvum (strain PYR-GCK)): leuS (A4T4R2; by sequence model)
- Mycolicibacterium paratuberculosis (strain ATCC BAA-968 / K-10) (Mycobacterium paratuberculosis): leuS (Q744V3; by sequence model)
- Mycolicibacterium smegmatis (strain ATCC 700084 / mc(2)155) (Mycobacterium smegmatis): leuS (A0R7H5; by sequence model)
- Mycolicibacterium vanbaalenii (strain DSM 7251 / JCM 13017 / BCRC 16820 / KCTC 9966 / NRRL B-24157 / PYR-1) (Mycobacterium vanbaalenii): leuS (A1TI06; by sequence model)
- Mycoplasma capricolum subsp. capricolum (strain California kid / ATCC 27343 / NCTC 10154): leuS (Q2SRI9; by sequence model)
- Mycoplasma mycoides subsp. mycoides SC (strain CCUG 32753 / NCTC 10114 / PG1): leuS (Q6MSR0; by sequence model)
- Mycoplasmoides gallisepticum (strain R(low / passage 15 / clone 2)) (Mycoplasma gallisepticum): leuS (Q7NB47; by sequence model)
- Mycoplasmoides genitalium (strain ATCC 33530 / DSM 19775 / NCTC 10195 / G37) (Mycoplasma genitalium): leuS (P47508; by sequence model)
- Mycoplasmoides pneumoniae (strain ATCC 29342 / M129 / Subtype 1) (Mycoplasma pneumoniae): leuS (P75398; by sequence model)
- Mycoplasmopsis pulmonis (strain UAB CTIP) (Mycoplasma pulmonis): leuS (Q98RB6; by sequence model)
- Nanoarchaeum equitans (strain Kin4-M): leuS (P61760)
- Natranaerobius thermophilus (strain ATCC BAA-1301 / DSM 18059 / JW/NM-WN-LF): leuS (B2A6C2; by sequence model)
- Neisseria gonorrhoeae (strain ATCC 700825 / FA 1090): leuS (Q5FAJ3; by sequence model)
- Neisseria gonorrhoeae (strain NCCP11945): leuS (B4RNT1; by sequence model)
- Neisseria meningitidis serogroup A / serotype 4A (strain DSM 15465 / Z2491): leuS (Q9JW39; by sequence model)
- Neisseria meningitidis serogroup B (strain ATCC BAA-335 / MC58): leuS (Q9JXT2; by sequence model)
- Neisseria meningitidis serogroup C (strain 053442): leuS (A9M162; by sequence model)
- Neisseria meningitidis serogroup C / serotype 2a (strain ATCC 700532 / DSM 15464 / FAM18): leuS (A1KS07; by sequence model)
- Neurospora crassa (strain ATCC 24698 / 74-OR23-1A / CBS 708.71 / DSM 1257 / FGSC 987): leu-6 (P10857); leu-5 (P15181)
- Nitratidesulfovibrio vulgaris (strain ATCC 29579 / DSM 644 / CCUG 34227 / NCIMB 8303 / VKM B-1760 / Hildenborough) (Desulfovibrio vulgaris): leuS (Q72CT7; by sequence model)
- Nitratidesulfovibrio vulgaris (strain DP4) (Desulfovibrio vulgaris): leuS (A1VEL2; by sequence model)
- Nitratidesulfovibrio vulgaris (strain DSM 19637 / Miyazaki F) (Desulfovibrio vulgaris): leuS (B8DJF0; by sequence model)
- Nitratiruptor sp. (strain SB155-2): leuS (A6Q512; by sequence model)
- Nitrobacter hamburgensis (strain DSM 10229 / NCIMB 13809 / X14): leuS (Q1QRZ8; by sequence model)
- Nitrobacter winogradskyi (strain ATCC 25391 / DSM 10237 / CIP 104748 / NCIMB 11846 / Nb-255): leuS (Q3SWI2; by sequence model)
- Nitrosococcus oceani (strain ATCC 19707 / BCRC 17464 / JCM 30415 / NCIMB 11848 / C-107): leuS (Q3J7S8; by sequence model)
- Nitrosomonas europaea (strain ATCC 19718 / CIP 103999 / KCTC 2705 / NBRC 14298): leuS (Q820M7; by sequence model)
- Nitrosomonas eutropha (strain DSM 101675 / C91 / Nm57): leuS (Q0AG57; by sequence model)
- Nitrosospira multiformis (strain ATCC 25196 / NCIMB 11849 / C 71): leuS (Q2YBQ2; by sequence model)
- Nocardia farcinica (strain IFM 10152): leuS (Q5YN65; by sequence model)
- Nocardioides sp. (strain ATCC BAA-499 / JS614): leuS (A1SHV9; by sequence model)
- Nostoc punctiforme (strain ATCC 29133 / PCC 73102): leuS (B2J7T9; by sequence model)
- Nostoc sp. (strain PCC 7120 / SAG 25.82 / UTEX 2576): leuS (Q8YS09; by sequence model)
- Novosphingobium aromaticivorans (strain ATCC 700278 / DSM 12444 / CCUG 56034 / CIP 105152 / NBRC 16084 / F199): leuS (Q2G3C3; by sequence model)
- Oceanobacillus iheyensis (strain DSM 14371 / CIP 107618 / JCM 11309 / KCTC 3954 / HTE831): leuS (Q8EP12; by sequence model)
- Oenococcus oeni (strain ATCC BAA-331 / PSU-1): leuS (Q04FL2; by sequence model)
- Oleidesulfovibrio alaskensis (strain ATCC BAA-1058 / DSM 17464 / G20) (Desulfovibrio alaskensis): leuS (Q30YL0; by sequence model)
- Orientia tsutsugamushi (strain Boryong) (Rickettsia tsutsugamushi): leuS (A5CCT4; by sequence model)
- Paenarthrobacter aurescens (strain TC1): leuS (A1R6X5; by sequence model)
- Parabacteroides distasonis (strain ATCC 8503 / DSM 20701 / CIP 104284 / JCM 5825 / NCTC 11152): leuS (A6LGA2; by sequence model)
- Paraburkholderia phymatum (strain DSM 17167 / CIP 108236 / LMG 21445 / STM815) (Burkholderia phymatum): leuS (B2JGX6; by sequence model)
- Paraburkholderia xenovorans (strain LB400): leuS (Q13U82; by sequence model)
- Paracidovorax citrulli (strain AAC00-1) (Acidovorax citrulli): leuS (A1TVU7; by sequence model)
- Paracoccus denitrificans (strain Pd 1222): leuS (A1B5Q5; by sequence model)
- Paramagnetospirillum magneticum (strain ATCC 700264 / AMB-1) (Magnetospirillum magneticum): leuS (Q2WBE4; by sequence model)
- Parasynechococcus marenigrum (strain WH8102): leuS (Q7U6T1; by sequence model)
- Parvibaculum lavamentivorans (strain DS-1 / DSM 13023 / NCIMB 13966): leuS (A7HSL7; by sequence model)
- Pasteurella multocida (strain Pm70): leuS (P57923; by sequence model)
- Pectobacterium atrosepticum (strain SCRI 1043 / ATCC BAA-672) (Erwinia carotovora subsp. atroseptica): leuS (Q6D7L6; by sequence model)
- Pectobacterium carotovorum subsp. carotovorum (strain PC1): leuS (C6DBW8; by sequence model)
- Pediococcus pentosaceus (strain ATCC 25745 / CCUG 21536 / LMG 10740 / 183-1w): leuS (Q03GG4; by sequence model)
- Pelobacter propionicus (strain DSM 2379 / NBRC 103807 / OttBd1): leuS (A1APS3; by sequence model)
- Pelodictyon phaeoclathratiforme (strain DSM 5477 / BU-1): leuS (B4SDX3; by sequence model)
- Pelotomaculum thermopropionicum (strain DSM 13744 / JCM 10971 / SI): leuS (A5D416; by sequence model)
- Petrotoga mobilis (strain DSM 10674 / SJ95): leuS (A9BF22; by sequence model)
- Phenylobacterium zucineum (strain HLK1): leuS (B4RCZ4; by sequence model)
- Phocaeicola vulgatus (strain ATCC 8482 / DSM 1447 / JCM 5826 / CCUG 4940 / NBRC 14291 / NCTC 11154) (Bacteroides vulgatus): leuS (A6KZH6; by sequence model)
- Photobacterium profundum (strain SS9): leuS (Q6LN98; by sequence model)
- Photorhabdus laumondii subsp. laumondii (strain DSM 15139 / CIP 105565 / TT01) (Photorhabdus luminescens subsp. laumondii): leuS (Q7N755; by sequence model)
- Picosynechococcus sp. (strain ATCC 27264 / PCC 7002 / PR-6) (Agmenellum quadruplicatum): leuS (B1XP90; by sequence model)
- Polaromonas naphthalenivorans (strain CJ2): leuS (A1VTV4; by sequence model)
- Polaromonas sp. (strain JS666 / ATCC BAA-500): leuS (Q122Q4; by sequence model)
- Polynucleobacter asymbioticus (strain DSM 18221 / CIP 109841 / QLW-P1DMWA-1) (Polynucleobacter necessarius subsp. asymbioticus): leuS (A4SVD9; by sequence model)
- Polynucleobacter necessarius subsp. necessarius (strain STIR1): leuS (B1XT72; by sequence model)
- Pongo abelii (Sumatran orangutan) (Pongo pygmaeus abelii): LARS1 (Q5R614; physiological direction left-to-right; by similarity); LARS2 (Q5RDP4)
- Porphyromonas gingivalis (strain ATCC 33277 / DSM 20709 / CIP 103683 / JCM 12257 / NCTC 11834 / 2561): leuS (B2RIZ3; by sequence model)
- Porphyromonas gingivalis (strain ATCC BAA-308 / W83): leuS (Q7MW49; by sequence model)
- Prochlorococcus marinus (strain AS9601): leuS (A2BR45; by sequence model)
- Prochlorococcus marinus (strain MIT 9211): leuS (A9BAE4; by sequence model)
- Prochlorococcus marinus (strain MIT 9215): leuS (A8G4T7; by sequence model)
- Prochlorococcus marinus (strain MIT 9301): leuS (A3PCW8; by sequence model)
- Prochlorococcus marinus (strain MIT 9303): leuS (A2C9U0; by sequence model)
- Prochlorococcus marinus (strain MIT 9312): leuS (Q31AX4; by sequence model)
- Prochlorococcus marinus (strain MIT 9313): leuS (Q7TV01; by sequence model)
- Prochlorococcus marinus (strain MIT 9515): leuS (A2BWL7; by sequence model)
- Prochlorococcus marinus (strain NATL1A): leuS (A2C242; by sequence model)
- Prochlorococcus marinus (strain NATL2A): leuS (Q46L15; by sequence model)
- Prochlorococcus marinus (strain SARG / CCMP1375 / SS120): leuS (Q7VBZ5; by sequence model)
- Prochlorococcus marinus subsp. pastoris (strain CCMP1986 / NIES-2087 / MED4): leuS (Q7V1I2; by sequence model)
- Prosthecochloris aestuarii (strain DSM 271 / SK 413): leuS (B4S5G4; by sequence model)
- Proteus mirabilis (strain HI4320): leuS (B4EV14; by sequence model)
- Protochlamydia amoebophila (strain UWE25): leuS (Q6MCC8; by sequence model)
- Pseudoalteromonas atlantica (strain T6c / ATCC BAA-1087): leuS (Q15VK0; by sequence model)
- Pseudoalteromonas translucida (strain TAC 125): leuS (Q3IJ93; by sequence model)
- Pseudomonas aeruginosa (strain ATCC 15692 / DSM 22644 / CIP 104116 / JCM 14847 / LMG 12228 / 1C / PRS 101 / PAO1): leuS (Q9HX33; by sequence model)
- Pseudomonas aeruginosa (strain LESB58): leuS (B7V9C9; by sequence model)
- Pseudomonas aeruginosa (strain UCBPP-PA14): leuS (Q02SF5; by sequence model)
- Pseudomonas entomophila (strain DSM 28517 / CCUG 61470 / CECT 7985 / L48): leuS (Q1I4G7; by sequence model)
- Pseudomonas fluorescens (strain ATCC BAA-477 / NRRL B-23932 / Pf-5): leuS (Q4K5H6; by sequence model)
- Pseudomonas fluorescens (strain Pf0-1): leuS (Q3K6B0; by sequence model)
- Pseudomonas fluorescens (strain SBW25): leuS (C3K2L2; by sequence model)
- Pseudomonas paraeruginosa (strain DSM 24068 / PA7) (Pseudomonas aeruginosa (strain PA7)): leuS (A6V0C2; by sequence model)
- Pseudomonas putida (strain ATCC 47054 / DSM 6125 / CFBP 8728 / NCIMB 11950 / KT2440): leuS (Q88DN1; by sequence model)
- Pseudomonas putida (strain ATCC 700007 / DSM 6899 / JCM 31910 / BCRC 17059 / LMG 24140 / F1): leuS (A5W9H9; by sequence model)
- Pseudomonas putida (strain GB-1): leuS (B0KJW8; by sequence model)
- Pseudomonas putida (strain W619): leuS (B1J150; by sequence model)
- Pseudomonas savastanoi pv. phaseolicola (strain 1448A / Race 6) (Pseudomonas syringae pv. phaseolicola (strain 1448A / Race 6)): leuS (Q48DN1; by sequence model)
- Pseudomonas syringae pv. syringae (strain B728a): leuS (Q4ZN90; by sequence model)
- Pseudomonas syringae pv. tomato (strain ATCC BAA-871 / DC3000): leuS (Q87VX3; by sequence model)
- Pseudothermotoga lettingae (strain ATCC BAA-301 / DSM 14385 / NBRC 107922 / TMO) (Thermotoga lettingae): leuS (A8F8B7; by sequence model)
- Psychrobacter arcticus (strain DSM 17307 / VKM B-2377 / 273-4): leuS (Q4FU71; by sequence model)
- Psychrobacter cryohalolentis (strain ATCC BAA-1226 / DSM 17306 / VKM B-2378 / K5): leuS (Q1QDA4; by sequence model)
- Psychrobacter sp. (strain PRwf-1): leuS (A5WGH9; by sequence model)
- Psychromonas ingrahamii (strain DSM 17664 / CCUG 51855 / 37): leuS (A1SU60; by sequence model)
- Pyrobaculum aerophilum (strain ATCC 51768 / DSM 7523 / JCM 9630 / CIP 104966 / NBRC 100827 / IM2): leuS (Q8ZXT6; by sequence model)
- Pyrobaculum arsenaticum (strain DSM 13514 / JCM 11321 / PZ6): leuS (A4WHK6; by sequence model)
- Pyrobaculum calidifontis (strain DSM 21063 / JCM 11548 / VA1): leuS (A3MU00; by sequence model)
- Pyrobaculum islandicum (strain DSM 4184 / JCM 9189 / GEO3): leuS (A1RTX9; by sequence model)
- Pyrobaculum neutrophilum (strain DSM 2338 / JCM 9278 / NBRC 100436 / V24Sta) (Thermoproteus neutrophilus): leuS (B1YAS9; by sequence model)
- Pyrococcus abyssi (strain GE5 / Orsay): leuS (Q9V0B9; by sequence model)
- Pyrococcus furiosus (strain ATCC 43587 / DSM 3638 / JCM 8422 / Vc1): leuS (Q8U2E6; by sequence model)
- Pyrococcus horikoshii (strain ATCC 700860 / DSM 12428 / JCM 9974 / NBRC 100139 / OT-3): leuS (O58698; by sequence model)
- Ralstonia nicotianae (strain ATCC BAA-1114 / GMI1000) (Ralstonia solanacearum): leuS (Q8XVT3; by sequence model)
- Ralstonia pickettii (strain 12J): leuS (B2UCA1; by sequence model)
- Renibacterium salmoninarum (strain ATCC 33209 / DSM 20767 / JCM 11484 / NBRC 15589 / NCIMB 2235): leuS (A9WS85; by sequence model)
- Rhizobium etli (strain ATCC 51251 / DSM 11541 / JCM 21823 / NBRC 15573 / CFN 42): leuS (Q2K2S7; by sequence model)
- Rhizobium etli (strain CIAT 652): leuS (B3PS46; by sequence model)
- Rhizobium johnstonii (strain DSM 114642 / LMG 32736 / 3841) (Rhizobium leguminosarum bv. viciae): leuS2 (Q1MA25; by sequence model); leuS1 (Q1MFI6; by sequence model)
- Rhizobium leguminosarum bv. trifolii (strain WSM2304): leuS (B5ZV40; by sequence model)
- Rhizobium meliloti (strain 1021) (Ensifer meliloti) (Sinorhizobium meliloti): leuS (Q92KW8; by sequence model)
- Rhizorhabdus wittichii (strain DSM 6014 / CCUG 31198 / JCM 15750 / NBRC 105917 / EY 4224 / RW1) (Sphingomonas wittichii): leuS (A5VA89; by sequence model)
- Rhodococcus jostii (strain RHA1): leuS (Q0SAL1; by sequence model)
- Rhodopirellula baltica (strain DSM 10527 / NCIMB 13988 / SH1): leuS (Q7UMC0; by sequence model)
- Rhodopseudomonas palustris (strain ATCC BAA-98 / CGA009): leuS (Q6ND22; by sequence model)
- Rhodopseudomonas palustris (strain BisA53): leuS (Q07UN5; by sequence model)
- Rhodopseudomonas palustris (strain BisB18): leuS (Q21CM7; by sequence model)
- Rhodopseudomonas palustris (strain BisB5): leuS (Q13E15; by sequence model)
- Rhodopseudomonas palustris (strain HaA2): leuS (Q2J364; by sequence model)
- Rhodopseudomonas palustris (strain TIE-1): leuS (B3Q8A1; by sequence model)
- Rhodospirillum centenum (strain ATCC 51521 / SW): leuS (B6IU54; by sequence model)
- Rhodospirillum rubrum (strain ATCC 11170 / ATH 1.1.1 / DSM 467 / LMG 4362 / NCIMB 8255 / S1): leuS (Q2RN70; by sequence model)
- Rickettsia africae (strain ESF-5): leuS (C3PNE7; by sequence model)
- Rickettsia akari (strain Hartford): leuS (A8GNE3; by sequence model)
- Rickettsia bellii (strain RML369-C): leuS (Q1RJS2; by sequence model)
- Rickettsia canadensis (strain McKiel): leuS (A8EZ02; by sequence model)
- Rickettsia conorii (strain ATCC VR-613 / Malish 7): leuS (Q92I35; by sequence model)
- Rickettsia felis (strain ATCC VR-1525 / URRWXCal2) (Rickettsia azadi): leuS (Q4ULS1; by sequence model)
- Rickettsia massiliae (strain Mtu5): leuS (A8F1J5; by sequence model)
- Rickettsia peacockii (strain Rustic): leuS (C4K297; by sequence model)
- Rickettsia prowazekii (strain Madrid E): leuS (Q9ZDB1; by sequence model)
- Rickettsia rickettsii (strain Iowa): leuS (B0BXI2; by sequence model)
- Rickettsia rickettsii (strain Sheila Smith): leuS (A8GS16; by sequence model)
- Rickettsia typhi (strain ATCC VR-144 / Wilmington): leuS (Q68WV8; by sequence model)
- Rippkaea orientalis (strain PCC 8801 / RF-1) (Cyanothece sp. (strain PCC 8801)): leuS (B7JYA9; by sequence model)
- Roseiflexus castenholzii (strain DSM 13941 / HLO8): leuS (A7NFJ2; by sequence model)
- Roseiflexus sp. (strain RS-1): leuS (A5V1W3; by sequence model)
- Roseobacter denitrificans (strain ATCC 33942 / OCh 114) (Erythrobacter sp. (strain OCh 114)) (Roseobacter denitrificans): leuS (Q16E06; by sequence model)
- Rubrobacter xylanophilus (strain DSM 9941 / JCM 11954 / NBRC 16129 / PRD-1): leuS (Q1AR71; by sequence model)
- Ruegeria pomeroyi (strain ATCC 700808 / DSM 15171 / DSS-3) (Silicibacter pomeroyi): leuS (Q5LMY0; by sequence model)
- Ruegeria sp. (strain TM1040) (Silicibacter sp.): leuS (Q1GKN8; by sequence model)
- Ruthia magnifica subsp. Calyptogena magnifica: leuS (A1AV52; by sequence model)
- Saccharolobus solfataricus (strain ATCC 35092 / DSM 1617 / JCM 11322 / P2) (Sulfolobus solfataricus): leuS2 (O33768; by sequence model); leuS1 (P58176; by sequence model)
- Saccharomyces paradoxus (Yeast) (Saccharomyces douglasii): NAM2 (P13503)
- Saccharophagus degradans (strain 2-40 / ATCC 43961 / DSM 17024): leuS (Q21FG6; by sequence model)
- Saccharopolyspora erythraea (strain ATCC 11635 / DSM 40517 / JCM 4748 / NBRC 13426 / NCIMB 8594 / NRRL 2338): leuS (A4FR54; by sequence model)
- Salinibacter ruber (strain DSM 13855 / M31): leuS (Q2S415; by sequence model)
- Salinispora arenicola (strain CNS-205): leuS (A8LX93; by sequence model)
- Salinispora tropica (strain ATCC BAA-916 / DSM 44818 / JCM 13857 / NBRC 105044 / CNB-440): leuS (A4X9S8; by sequence model)
- Salmonella agona (strain SL483): leuS (B5EZ89; by sequence model)
- Salmonella arizonae (strain ATCC BAA-731 / CDC346-86 / RSK2980): leuS (A9MKC8; by sequence model)
- Salmonella choleraesuis (strain SC-B67): leuS (Q57RS7; by sequence model)
- Salmonella dublin (strain CT_02021853): leuS (B5FMP4; by sequence model)
- Salmonella enteritidis PT4 (strain P125109): leuS (B5QVP9; by sequence model)
- Salmonella gallinarum (strain 287/91 / NCTC 13346): leuS (B5R7Z6; by sequence model)
- Salmonella heidelberg (strain SL476): leuS (B4TB51; by sequence model)
- Salmonella newport (strain SL254): leuS (B4SYK7; by sequence model)
- Salmonella paratyphi A (strain AKU_12601): leuS (B5BCE6; by sequence model)
- Salmonella paratyphi A (strain ATCC 9150 / SARB42): leuS (Q5PM88; by sequence model)
- Salmonella paratyphi B (strain ATCC BAA-1250 / SPB7): leuS (A9MUK3; by sequence model)
- Salmonella paratyphi C (strain RKS4594): leuS (C0PW78; by sequence model)
- Salmonella schwarzengrund (strain CVM19633): leuS (B4TPX5; by sequence model)
- Salmonella typhi: leuS (Q8Z8H5; by sequence model)
- Salmonella typhimurium (strain LT2 / SGSC1412 / ATCC 700720): leuS (Q8ZQZ6; by sequence model)
- Schizosaccharomyces pombe (strain 972 / ATCC 24843) (Fission yeast): SPAC4G8.09 (Q09828); lrs1 (Q10490)
- Serratia proteamaculans (strain 568): leuS (A8GB21; by sequence model)
- Shewanella amazonensis (strain ATCC BAA-1098 / SB2B): leuS (A1S8S8; by sequence model)
- Shewanella baltica (strain OS155 / ATCC BAA-1091): leuS (A3D7N6; by sequence model)
- Shewanella baltica (strain OS185): leuS (A6WRJ9; by sequence model)
- Shewanella baltica (strain OS195): leuS (A9L001; by sequence model)
- Shewanella baltica (strain OS223): leuS (B8E4X7; by sequence model)
- Shewanella denitrificans (strain OS217 / ATCC BAA-1090 / DSM 15013): leuS (Q12R39; by sequence model)
- Shewanella frigidimarina (strain NCIMB 400): leuS (Q087K2; by sequence model)
- Shewanella halifaxensis (strain HAW-EB4): leuS (B0TR44; by sequence model)
- Shewanella loihica (strain ATCC BAA-1088 / PV-4): leuS (A3QH47; by sequence model)
- Shewanella oneidensis (strain ATCC 700550 / JCM 31522 / CIP 106686 / LMG 19005 / NCIMB 14063 / MR-1): leuS (Q8EHP4; by sequence model)
- Shewanella pealeana (strain ATCC 700345 / ANG-SQ1): leuS (A8H7C2; by sequence model)
- Shewanella putrefaciens (strain CN-32 / ATCC BAA-453): leuS (A4Y9E9; by sequence model)
- Shewanella sediminis (strain HAW-EB3): leuS (A8FZ10; by sequence model)
- Shewanella sp. (strain ANA-3): leuS (A0KTW7; by sequence model)
- Shewanella sp. (strain MR-4): leuS (Q0HLJ0; by sequence model)
- Shewanella sp. (strain MR-7): leuS (Q0HXU4; by sequence model)
- Shewanella sp. (strain W3-18-1): leuS (A1RGU5; by sequence model)
- Shewanella woodyi (strain ATCC 51908 / MS32): leuS (B1KDW0; by sequence model)
- Shigella boydii serotype 18 (strain CDC 3083-94 / BS512): leuS (B2TU77; by sequence model)
- Shigella boydii serotype 4 (strain Sb227): leuS (Q324Q2; by sequence model)
- Shigella dysenteriae serotype 1 (strain Sd197): leuS (Q32IT9; by sequence model)
- Shigella flexneri: leuS (Q83LX5; by sequence model)
- Shigella flexneri serotype 5b (strain 8401): leuS (Q0T6Q2; by sequence model)
- Shigella sonnei (strain Ss046): leuS (Q3Z4F0; by sequence model)
- Shouchella clausii (strain KSM-K16) (Alkalihalobacillus clausii): leuS (Q5WE05; by sequence model)
- Sinorhizobium fredii (strain NBRC 101917 / NGR234): leuS (C3MB60; by sequence model)
- Sinorhizobium medicae (strain WSM419) (Ensifer medicae): leuS (A6UEE2; by sequence model)
- Sodalis glossinidius (strain morsitans): leuS (Q2NUU7; by sequence model)
- Solibacter usitatus (strain Ellin6076): leuS (Q01U81; by sequence model)
- Sorangium cellulosum (strain So ce56) (Polyangium cellulosum (strain So ce56)): leuS (A9EYY7; by sequence model)
- Sphingopyxis alaskensis (strain DSM 13593 / LMG 18877 / RB2256) (Sphingomonas alaskensis): leuS (Q1GNP7; by sequence model)
- Staphylococcus aureus (strain COL): leuS (Q5HF16; by sequence model)
- Staphylococcus aureus (strain JH1): leuS (A6U2M4; by sequence model)
- Staphylococcus aureus (strain JH9): leuS (A5ITT0; by sequence model)
- Staphylococcus aureus (strain MRSA252): leuS (Q6GFU3; by sequence model)
- Staphylococcus aureus (strain MSSA476): leuS (Q6G8G9; by sequence model)
- Staphylococcus aureus (strain MW2): leuS (Q8NW17; by sequence model)
- Staphylococcus aureus (strain Mu3 / ATCC 700698): leuS (A7X3J9; by sequence model)
- Staphylococcus aureus (strain Mu50 / ATCC 700699): leuS (P67512; by sequence model)
- Staphylococcus aureus (strain N315): leuS (P67513; by sequence model)
- Staphylococcus aureus (strain NCTC 8325 / PS 47): leuS (Q2FXH2; by sequence model)
- Staphylococcus aureus (strain Newman): leuS (A6QHU1; by sequence model)
- Staphylococcus aureus (strain USA300 / TCH1516): leuS (A8Z4I6; by sequence model)
- Staphylococcus aureus (strain USA300): leuS (Q2FFY0; by sequence model)
- Staphylococcus aureus (strain bovine RF122 / ET3-1): leuS (Q2YTH9; by sequence model)
- Staphylococcus epidermidis (strain ATCC 12228 / FDA PCI 1200): leuS (Q8CNU8; by sequence model)
- Staphylococcus epidermidis (strain ATCC 35984 / DSM 28319 / BCRC 17069 / CCUG 31568 / BM 3577 / RP62A): leuS (Q5HNF1; by sequence model)
- Staphylococcus haemolyticus (strain JCSC1435): leuS (Q4L7A3; by sequence model)
- Staphylococcus saprophyticus subsp. saprophyticus (strain ATCC 15305 / DSM 20229 / NCIMB 8711 / NCTC 7292 / S-41): leuS (Q49YI8; by sequence model)
- Staphylothermus marinus (strain ATCC 43588 / DSM 3639 / JCM 9404 / F1): leuS (A3DKS1; by sequence model)
- Stenotrophomonas maltophilia (strain K279a): leuS (B2FPR7; by sequence model)
- Stenotrophomonas maltophilia (strain R551-3): leuS (B4SRE7; by sequence model)
- Streptococcus agalactiae serotype III (strain NEM316): leuS (P67514; by sequence model)
- Streptococcus agalactiae serotype Ia (strain ATCC 27591 / A909 / CDC SS700): leuS (Q3JYR6; by sequence model)
- Streptococcus agalactiae serotype V (strain ATCC BAA-611 / 2603 V/R): leuS (P67515; by sequence model)
- Streptococcus equi subsp. equi (strain 4047): leuS (C0M8N3; by sequence model)
- Streptococcus equi subsp. zooepidemicus (strain H70): leuS (C0MET9; by sequence model)
- Streptococcus equi subsp. zooepidemicus (strain MGCS10565): leuS (B4U0A1; by sequence model)
- Streptococcus gordonii (strain Challis / ATCC 35105 / BCRC 15272 / CH1 / DL1 / V288): leuS (A8AZ43; by sequence model)
- Streptococcus mutans serotype c (strain ATCC 700610 / UA159): leuS (Q8DS85; by sequence model)
- Streptococcus pneumoniae (strain 70585): leuS (C1CB31; by sequence model)
- Streptococcus pneumoniae (strain ATCC 700669 / Spain 23F-1): leuS (B8ZKS5; by sequence model)
- Streptococcus pneumoniae (strain ATCC BAA-255 / R6): leuS (Q8DRB6; by sequence model)
- Streptococcus pneumoniae (strain CGSP14): leuS (B2ISI0; by sequence model)
- Streptococcus pneumoniae (strain Hungary19A-6): leuS (B1I8Y2; by sequence model)
- Streptococcus pneumoniae (strain JJA): leuS (C1CC47; by sequence model)
- Streptococcus pneumoniae (strain P1031): leuS (C1CID7; by sequence model)
- Streptococcus pneumoniae (strain Taiwan19F-14): leuS (C1CPD0; by sequence model)
- Streptococcus pneumoniae serotype 19F (strain G54): leuS (B5E6T0; by sequence model)
- Streptococcus pneumoniae serotype 2 (strain D39 / NCTC 7466): leuS (Q04MJ2; by sequence model)
- Streptococcus pneumoniae serotype 4 (strain ATCC BAA-334 / TIGR4): leuS (Q97SS0; by sequence model)
- Streptococcus pyogenes serotype M1: leuS (Q9A1P0; by sequence model)
- Streptococcus pyogenes serotype M12 (strain MGAS2096): leuS (Q1JDV2; by sequence model)
- Streptococcus pyogenes serotype M12 (strain MGAS9429): leuS (Q1JNR2; by sequence model)
- Streptococcus pyogenes serotype M18 (strain MGAS8232): leuS (Q8P2T2; by sequence model)
- Streptococcus pyogenes serotype M2 (strain MGAS10270): leuS (Q1JIV9; by sequence model)
- Streptococcus pyogenes serotype M28 (strain MGAS6180): leuS (Q48VJ7; by sequence model)
- Streptococcus pyogenes serotype M3 (strain ATCC BAA-595 / MGAS315): leuS (P0DG44; by sequence model)
- Streptococcus pyogenes serotype M3 (strain SSI-1): leuS (P0DG45; by sequence model)
- Streptococcus pyogenes serotype M4 (strain MGAS10750): leuS (Q1J8Q8; by sequence model)
- Streptococcus pyogenes serotype M49 (strain NZ131): leuS (B5XJI9; by sequence model)
- Streptococcus pyogenes serotype M5 (strain Manfredo): leuS (A2RCB2; by sequence model)
- Streptococcus pyogenes serotype M6 (strain ATCC BAA-946 / MGAS10394): leuS (Q5XE35; by sequence model)
- Streptococcus sanguinis (strain SK36): leuS (A3CKP1; by sequence model)
- Streptococcus suis (strain 05ZYH33): leuS (A4VY58; by sequence model)
- Streptococcus suis (strain 98HAH33): leuS (A4W4F3; by sequence model)
- Streptococcus thermophilus (strain ATCC BAA-250 / LMG 18311): leuS (Q5M657; by sequence model)
- Streptococcus thermophilus (strain ATCC BAA-491 / LMD-9): leuS (Q03MJ2; by sequence model)
- Streptococcus thermophilus (strain CNRZ 1066): leuS (Q5M1L6; by sequence model)
- Streptococcus uberis (strain ATCC BAA-854 / 0140J): leuS (B9DW16; by sequence model)
- Streptomyces avermitilis (strain ATCC 31267 / DSM 46492 / JCM 5070 / NBRC 14893 / NCIMB 12804 / NRRL 8165 / MA-4680): leuS (Q82C66; by sequence model)
- Streptomyces coelicolor (strain ATCC BAA-471 / A3(2) / M145): leuS (Q9RDL5; by sequence model)
- Streptomyces griseus subsp. griseus (strain JCM 4626 / CBS 651.72 / NBRC 13350 / KCC S-0626 / ISP 5235): leuS (B1VXF6; by sequence model)
- Stutzerimonas stutzeri (strain A1501) (Pseudomonas stutzeri): leuS (A4VQZ0; by sequence model)
- Sulfolobus acidocaldarius (strain ATCC 33909 / DSM 639 / JCM 8929 / NBRC 15157 / NCIMB 11770): leuS2 (Q4J8J7; by sequence model); leuS1 (Q4JBP0; by sequence model)
- Sulfurimonas denitrificans (strain ATCC 33889 / DSM 1251) (Thiomicrospira denitrificans (strain ATCC 33889 / DSM 1251)): leuS (Q30Q82; by sequence model)
- Sulfurisphaera tokodaii (strain DSM 16993 / JCM 10545 / NBRC 100140 / 7) (Sulfolobus tokodaii): leuS2 (Q970Z6; by sequence model); leuS1 (Q974N4; by sequence model)
- Symbiobacterium thermophilum (strain DSM 24528 / JCM 14929 / IAM 14863 / T): leuS (Q67SB4; by sequence model)
- Synechococcus elongatus (strain ATCC 33912 / PCC 7942 / FACHB-805) (Anacystis nidulans R2): leuS (Q31LW9; by sequence model)
- Synechococcus sp. (strain ATCC 27144 / PCC 6301 / SAUG 1402/1) (Anacystis nidulans): leuS (Q5N006; by sequence model)
- Synechococcus sp. (strain CC9311): leuS (Q0IAE0; by sequence model)
- Synechococcus sp. (strain CC9605): leuS (Q3AJU8; by sequence model)
- Synechococcus sp. (strain CC9902): leuS (Q3AXV7; by sequence model)
- Synechococcus sp. (strain JA-2-3B'a(2-13)) (Cyanobacteria bacterium Yellowstone B-Prime): leuS (Q2JHX0; by sequence model)
- Synechococcus sp. (strain JA-3-3Ab) (Cyanobacteria bacterium Yellowstone A-Prime): leuS (Q2JV13; by sequence model)
- Synechococcus sp. (strain RCC307): leuS (A5GT82; by sequence model)
- Synechococcus sp. (strain WH7803): leuS (A5GL71; by sequence model)
- Synechocystis sp. (strain ATCC 27184 / PCC 6803 / Kazusa): leuS (P73274; by sequence model)
- Syntrophobacter fumaroxidans (strain DSM 10017 / MPOB): leuS (A0LK15; by sequence model)
- Syntrophomonas wolfei subsp. wolfei (strain DSM 2245B / Goettingen): leuS (Q0AWK4; by sequence model)
- Syntrophotalea carbinolica (strain DSM 2380 / NBRC 103641 / GraBd1) (Pelobacter carbinolicus): leuS (Q3A4P8; by sequence model)
- Syntrophus aciditrophicus (strain SB): leuS (Q2LQK5; by sequence model)
- Thermobifida fusca (strain YX): leuS (Q47MY0; by sequence model)
- Thermococcus kodakarensis (strain ATCC BAA-918 / JCM 12380 / KOD1) (Pyrococcus kodakaraensis (strain KOD1)): leuS (Q8NKR7; by sequence model)
- Thermococcus onnurineus (strain NA1): leuS (B6YST9; by sequence model)
- Thermoplasma acidophilum (strain ATCC 25905 / DSM 1728 / JCM 9062 / NBRC 15155 / AMRC-C165): leuS (Q9HK31; by sequence model)
- Thermoplasma volcanium (strain ATCC 51530 / DSM 4299 / JCM 9571 / NBRC 15438 / GSS1): leuS (Q97AN8; by sequence model)
- Thermosipho melanesiensis (strain DSM 12029 / CIP 104789 / BI429): leuS (A6LJM9; by sequence model)
- Thermosynechococcus vestitus (strain NIES-2133 / IAM M-273 / BP-1): leuS (Q8DH61; by sequence model)
- Thermotoga maritima (strain ATCC 43589 / DSM 3109 / JCM 10099 / NBRC 100826 / MSB8): leuS (Q9WY15; by sequence model)
- Thermotoga petrophila (strain ATCC BAA-488 / DSM 13995 / JCM 10881 / RKU-1): leuS (A5IKQ3; by sequence model)
- Thioalkalivibrio sulfidiphilus (strain HL-EbGR7): leuS (B8GV13; by sequence model)
- Thiobacillus denitrificans (strain ATCC 25259 / T1): leuS (Q3SG58; by sequence model)
- Treponema denticola (strain ATCC 35405 / DSM 14222 / CIP 103919 / JCM 8153 / KCTC 15104): leuS (Q73K81; by sequence model)
- Treponema pallidum (strain DSM 117211 / Nichols): leuS (O83595; by sequence model)
- Treponema pallidum subsp. pallidum (strain SS14): leuS (B2S3H7; by sequence model)
- Trichodesmium erythraeum (strain IMS101): leuS (Q114V5; by sequence model)
- Trichormus variabilis (strain ATCC 29413 / PCC 7937) (Anabaena variabilis): leuS (Q3M3A3; by sequence model)
- Tropheryma whipplei (strain TW08/27) (Whipple's bacillus): leuS (Q83HV5; by sequence model)
- Tropheryma whipplei (strain Twist) (Whipple's bacillus): leuS (Q83GC6; by sequence model)
- Ureaplasma parvum serovar 3 (strain ATCC 27815 / 27 / NCTC 11736): leuS (B1AJ10; by sequence model)
- Ureaplasma parvum serovar 3 (strain ATCC 700970): leuS (Q9PQC0; by sequence model)
- Ureaplasma urealyticum serovar 10 (strain ATCC 33699 / Western): leuS (B5ZBI3; by sequence model)
- Vairimorpha ceranae (strain BRL01) (Microsporidian parasite) (Nosema ceranae): NCER_100842 (C4V8L1)
- Variovorax paradoxus (strain S110): leuS (C5CJ85; by sequence model)
- Verminephrobacter eiseniae (strain EF01-2): leuS (A1WGU0; by sequence model)
- Vesicomyosocius okutanii subsp. Calyptogena okutanii (strain HA): leuS (A5CY09; by sequence model)
- Vibrio atlanticus (strain LGP32) (Vibrio splendidus (strain Mel32)): leuS (B7VKF7; by sequence model)
- Vibrio campbellii (strain ATCC BAA-1116): leuS (A7MY86; by sequence model)
- Vibrio cholerae serotype O1 (strain ATCC 39315 / El Tor Inaba N16961): leuS (Q9KTE6; by sequence model)
- Vibrio cholerae serotype O1 (strain ATCC 39541 / Classical Ogawa 395 / O395): leuS (A5F2X0; by sequence model)
- Vibrio parahaemolyticus serotype O3:K6 (strain RIMD 2210633): leuS (Q87RQ0; by sequence model)
- Vibrio vulnificus (strain CMCP6): leuS (Q8DFE2; by sequence model)
- Vibrio vulnificus (strain YJ016): leuS (Q7MN06; by sequence model)
- Wigglesworthia glossinidia brevipalpis: leuS (Q8D333; by sequence model)
- Wolbachia pipientis subsp. Culex pipiens (strain wPip): leuS (B3CLT1; by sequence model)
- Wolbachia pipientis wMel: leuS (Q73IT7; by sequence model)
- Wolbachia sp. subsp. Brugia malayi (strain TRS): leuS (Q5GS31; by sequence model)
- Wolbachia sp. subsp. Drosophila simulans (strain wRi): leuS (C0R573; by sequence model)
- Wolinella succinogenes (strain ATCC 29543 / DSM 1740 / CCUG 13145 / JCM 31913 / LMG 7466 / NCTC 11488 / FDC 602W) (Vibrio succinogenes): leuS (Q7M926; by sequence model)
- Xanthomonas campestris pv. campestris (strain 8004): leuS (Q4UWK8; by sequence model)
- Xanthomonas campestris pv. campestris (strain ATCC 33913 / DSM 3586 / NCPPB 528 / LMG 568 / P 25): leuS (Q8P7J1; by sequence model)
- Xanthomonas campestris pv. campestris (strain B100): leuS (B0RR06; by sequence model)
- Xanthomonas citri pv. citri (strain 306): leuS (Q8PIW4; by sequence model)
- Xanthomonas euvesicatoria pv. vesicatoria (strain 85-10) (Xanthomonas campestris pv. vesicatoria): leuS (Q3BRE4; by sequence model)
- Xanthomonas oryzae pv. oryzae (strain KACC10331 / KXO85): leuS (Q5GXI8; by sequence model)
- Xanthomonas oryzae pv. oryzae (strain MAFF 311018): leuS (Q2P0N0; by sequence model)
- Xanthomonas oryzae pv. oryzae (strain PXO99A): leuS (B2SWH2; by sequence model)
- Xylella fastidiosa (strain 9a5c): leuS (Q9PBG8; by sequence model)
- Xylella fastidiosa (strain M12): leuS (B0U376; by sequence model)
- Xylella fastidiosa (strain M23): leuS (B2I5T5; by sequence model)
- Xylella fastidiosa (strain Temecula1 / ATCC 700964): leuS (Q87C65; by sequence model)
- Yersinia enterocolitica serotype O:8 / biotype 1B (strain NCTC 13174 / 8081): leuS (A1JQ25; by sequence model)
- Yersinia pestis: leuS (Q8ZDF8; by sequence model)
- Yersinia pestis (strain Pestoides F): leuS (A4TNZ7; by sequence model)
- Yersinia pestis bv. Antiqua (strain Angola): leuS (A9R6Z0; by sequence model)
- Yersinia pestis bv. Antiqua (strain Antiqua): leuS (Q1C521; by sequence model)
- Yersinia pestis bv. Antiqua (strain Nepal516): leuS (Q1CKQ4; by sequence model)
- Yersinia pseudotuberculosis serotype I (strain IP32953): leuS (Q66DE3; by sequence model)
- Yersinia pseudotuberculosis serotype IB (strain PB1/+): leuS (B2K886; by sequence model)
- Yersinia pseudotuberculosis serotype O:1b (strain IP 31758): leuS (A7FKW0; by sequence model)
- Yersinia pseudotuberculosis serotype O:3 (strain YPIII): leuS (B1JGA5; by sequence model)
- Zymomonas mobilis subsp. mobilis (strain ATCC 31821 / ZM4 / CP4): leuS (Q5NMK1; by sequence model)

Literature: PMID:13792726, PMID:7647112, PMID:25051973, PMID:17474713, PMID:12739900, PMID:10828991, PMID:10966471

Enzyme classification: EC 6.1.1.4, leucine--tRNA ligase
Gene Ontology function: GO:0004823 leucine-tRNA ligase activity
Cross-references: EcoCyc LEUCINE--TRNA-LIGASE-RXN; MetaCyc LEUCINE--TRNA-LIGASE-RXN; KEGG R03657
Rhea entry RHEA:11688. (part 2 of 2)
